Organism: Arabidopsis thaliana

Ligands in cell-cell communication lists:
1. AT2G19010: listed by PlantPhoneDB; from STRING
2. AT2G19050: listed by PlantPhoneDB; from STRING
3. AT2G19060: listed by PlantPhoneDB; from STRING
4. AT2G19150: listed by PlantPhoneDB; from STRING
5. PAP3 (Purple acid phosphatase 3): listed by PlantPhoneDB; from IntAct
6. RALFL13 (Protein RALF-like 13): listed by PlantPhoneDB; from STRING

Receptor: AT2G19130